BARX1 (Homo sapiens): relations recorded in Comparative Toxicogenomics Database

BARX1 is affected by N(alpha)-methyl-L-tryptophan [PMID 31054353]; aflatoxin B1 [PMID 28458013]; aldehyde [PMID 25014914]; amosite asbestos [PMID 29626692]; arsenite(3-) [PMID 23974009]; benzo[a]pyrene [PMID 27901495]; butanal [PMID 26079696]; calcitriol [PMID 16002434]; crocidolite asbestos [PMID 29626692]; pentanal [PMID 26079696]; propanal [PMID 26079696].